rbc (BOUNDS) (SBML model, repository matthiaskoenig/sbmlutils)

E.coli core DFBA model
Model version: 2
BOUNDS submodel
Submodel for dynamically calculating the flux bounds. The dynamically changing flux bounds are the input to the FBA model.
Description
This is a metabolism model of Homo sapiens in SBML format.
The content of this model has been carefully created in a manual research effort. This file has been exported from the software COBRApy and further processed with the JSBML-based ModelPolisher application.
Copyright © 2016 The Regents of the University of California.
Redistribution and use of any part of this model from BiGG Models knowledge-base, with or without modification, are permitted provided that the following conditions are met:
Redistributions of this SBML file must retain the above copyright notice, this list of conditions and the following disclaimer.
Redistributions in a different form must reproduce the above copyright notice, this list of conditions and the following disclaimer in the documentation and/or other materials provided with the distribution.
For specific licensing terms about this particular model and regulations of commercial use, see this model in BiGG Models knowledge-base.
References When using content from BiGG Models knowledge-base in your research works, please cite
King ZA, Lu JS, Dräger A, Miller PC, Federowicz S, Lerman JA, Ebrahim A, Palsson BO, and Lewis NE. (2015). BiGG Models: A platform for integrating, standardizing, and sharing genome-scale models. Nucl Acids Res. doi:10.1093/nar/gkv1049

Compartments: blood (size 1)

Species
- L-Methionine: symbol met__L_e; initial 1
- Fumarate: symbol fum_e; initial 1
- Lnlc c: symbol lnlc_e; initial 1
- Riboflavin: symbol ribflv_e; initial 1
- 3',5'-Cyclic GMP: symbol M_35cgmp_e; initial 1
- Choline: symbol chol_e; initial 1
- Glycerol: symbol glyc_e; initial 1
- Mepi c: symbol mepi_e; initial 1
- Thiamin monophosphate: symbol thmmp_e; initial 1
- Sodium: symbol na1_e; initial 1
- Chloride: symbol cl_e; initial 1
- Inosine: symbol ins_e; initial 1
- Urea: symbol urea_e; initial 1
- Fe2+: symbol fe2_e; initial 1
- Octadecenoate (n-C18:1): symbol ocdcea_e; initial 1
- Putrescine: symbol ptrc_e; initial 1
- Calcium: symbol ca2_e; initial 1
- 5 L Glutamyl L alanine C8H13N2O5: symbol gluala_e; initial 1
- L-Phenylalanine: symbol phe__L_e; initial 1
- Spermine C10H30N4: symbol sprm_e; initial 1
- 5-Amino-4-oxopentanoate: symbol M_5aop_e; initial 1
- 3moxtyr c: symbol M_3moxtyr_e; initial 1
- N-Acetylneuraminate: symbol acnam_e; initial 1
- Pyridoxamine: symbol pydam_e; initial 1
- Bicarbonate: symbol hco3_e; initial 1
- H2O: symbol h2o_e; initial 1
- L-Alanine: symbol ala__L_e; initial 1
- Dopamine: symbol dopa_e; initial 1
- L-Glutamine: symbol gln__L_e; initial 1
- CAMP: symbol camp_e; initial 1
- Dhdascb c: symbol dhdascb_e; initial 1
- Oxidized glutathione: symbol gthox_e; initial 1
- L-Ascorbate: symbol ascb__L_e; initial 1
- LeuktrA4 c: symbol leuktrA4_e; initial 1
- L-Cysteine: symbol cys__L_e; initial 1
- Pyruvate: symbol pyr_e; initial 1
- Pyridoxine: symbol pydxn_e; initial 1
- Carbon monoxide: symbol co_e; initial 1
- H+: symbol h_e; initial 1
- Orotate: symbol orot_e; initial 1
- Acetaldehyde: symbol acald_e; initial 1
- Adenine: symbol ade_e; initial 1
- 4pyrdx c: symbol M_4pyrdx_e; initial 1
- L-Arginine: symbol arg__L_e; initial 1
- Ethanolamine: symbol etha_e; initial 1
- Adrnl c: symbol adrnl_e; initial 1
- L-Homocysteine: symbol hcys__L_e; initial 1
- Nrpphr c: symbol nrpphr_e; initial 1
- Bilglcur c: symbol bilglcur_e; initial 1
- Phosphate: symbol pi_e; initial 1
- LeuktrB4 c: symbol leuktrB4_e; initial 1
- D-Mannose: symbol man_e; initial 1
- D-Glucose: symbol glc__D_e; initial 1
- Uridine: symbol uri_e; initial 1
- D-Glucosamine: symbol gam_e; initial 1
- Ammonium: symbol nh4_e; initial 1
- D-Fructose: symbol fru_e; initial 1
- Thiamin: symbol thm_e; initial 1
- Normete  L c: symbol normete__L_e; initial 1
- Hypoxanthine: symbol hxan_e; initial 1
- Adenosine: symbol adn_e; initial 1
- Hydrogen peroxide: symbol h2o2_e; initial 1
- D-Galactose: symbol gal_e; initial 1
- L-Malate: symbol mal__L_e; initial 1
- Potassium: symbol k_e; initial 1
- Hexadecanoate (n-C16:0): symbol hdca_e; initial 1
- Nicotinate: symbol nac_e; initial 1
- Acetate: symbol ac_e; initial 1
- Nicotinamide: symbol ncam_e; initial 1
- D-Lactate: symbol lac__D_e; initial 1
- CO2: symbol co2_e; initial 1
- Glycine: symbol gly_e; initial 1
- Pyridoxal: symbol pydx_e; initial 1
- Spermidine: symbol spmd_e; initial 1
- L-Lactate: symbol lac__L_e; initial 1
- O2: symbol o2_e; initial 1

Rules and equations
- lb_EX_met__L_e = max(fbalb_EX_met__L_e, (-blood) * met__L_e / dt)
- lb_EX_fum_e = max(fbalb_EX_fum_e, (-blood) * fum_e / dt)
- lb_EX_lnlc_e = max(fbalb_EX_lnlc_e, (-blood) * lnlc_e / dt)
- lb_EX_ribflv_e = max(fbalb_EX_ribflv_e, (-blood) * ribflv_e / dt)
- lb_EX_M_35cgmp_e = max(fbalb_EX_M_35cgmp_e, (-blood) * M_35cgmp_e / dt)
- lb_EX_chol_e = max(fbalb_EX_chol_e, (-blood) * chol_e / dt)
- lb_EX_glyc_e = max(fbalb_EX_glyc_e, (-blood) * glyc_e / dt)
- lb_EX_mepi_e = max(fbalb_EX_mepi_e, (-blood) * mepi_e / dt)
- lb_EX_thmmp_e = max(fbalb_EX_thmmp_e, (-blood) * thmmp_e / dt)
- lb_EX_na1_e = max(fbalb_EX_na1_e, (-blood) * na1_e / dt)
- lb_EX_cl_e = max(fbalb_EX_cl_e, (-blood) * cl_e / dt)
- lb_EX_ins_e = max(fbalb_EX_ins_e, (-blood) * ins_e / dt)
- lb_EX_urea_e = max(fbalb_EX_urea_e, (-blood) * urea_e / dt)
- lb_EX_fe2_e = max(fbalb_EX_fe2_e, (-blood) * fe2_e / dt)
- lb_EX_ocdcea_e = max(fbalb_EX_ocdcea_e, (-blood) * ocdcea_e / dt)
- lb_EX_ptrc_e = max(fbalb_EX_ptrc_e, (-blood) * ptrc_e / dt)
- lb_EX_ca2_e = max(fbalb_EX_ca2_e, (-blood) * ca2_e / dt)
- lb_EX_gluala_e = max(fbalb_EX_gluala_e, (-blood) * gluala_e / dt)
- lb_EX_phe__L_e = max(fbalb_EX_phe__L_e, (-blood) * phe__L_e / dt)
- lb_EX_sprm_e = max(fbalb_EX_sprm_e, (-blood) * sprm_e / dt)
- lb_EX_M_5aop_e = max(fbalb_EX_M_5aop_e, (-blood) * M_5aop_e / dt)
- lb_EX_M_3moxtyr_e = max(fbalb_EX_M_3moxtyr_e, (-blood) * M_3moxtyr_e / dt)
- lb_EX_acnam_e = max(fbalb_EX_acnam_e, (-blood) * acnam_e / dt)
- lb_EX_pydam_e = max(fbalb_EX_pydam_e, (-blood) * pydam_e / dt)
- lb_EX_hco3_e = max(fbalb_EX_hco3_e, (-blood) * hco3_e / dt)
- lb_EX_h2o_e = max(fbalb_EX_h2o_e, (-blood) * h2o_e / dt)
- lb_EX_ala__L_e = max(fbalb_EX_ala__L_e, (-blood) * ala__L_e / dt)
- lb_EX_dopa_e = max(fbalb_EX_dopa_e, (-blood) * dopa_e / dt)
- lb_EX_gln__L_e = max(fbalb_EX_gln__L_e, (-blood) * gln__L_e / dt)
- lb_EX_camp_e = max(fbalb_EX_camp_e, (-blood) * camp_e / dt)
- lb_EX_dhdascb_e = max(fbalb_EX_dhdascb_e, (-blood) * dhdascb_e / dt)
- lb_EX_gthox_e = max(fbalb_EX_gthox_e, (-blood) * gthox_e / dt)
- lb_EX_ascb__L_e = max(fbalb_EX_ascb__L_e, (-blood) * ascb__L_e / dt)
- lb_EX_leuktrA4_e = max(fbalb_EX_leuktrA4_e, (-blood) * leuktrA4_e / dt)
- lb_EX_cys__L_e = max(fbalb_EX_cys__L_e, (-blood) * cys__L_e / dt)
- lb_EX_pyr_e = max(fbalb_EX_pyr_e, (-blood) * pyr_e / dt)
- lb_EX_pydxn_e = max(fbalb_EX_pydxn_e, (-blood) * pydxn_e / dt)
- lb_EX_co_e = max(fbalb_EX_co_e, (-blood) * co_e / dt)
- lb_EX_h_e = max(fbalb_EX_h_e, (-blood) * h_e / dt)
- lb_EX_orot_e = max(fbalb_EX_orot_e, (-blood) * orot_e / dt)
- lb_EX_acald_e = max(fbalb_EX_acald_e, (-blood) * acald_e / dt)
- lb_EX_ade_e = max(fbalb_EX_ade_e, (-blood) * ade_e / dt)
- lb_EX_M_4pyrdx_e = max(fbalb_EX_M_4pyrdx_e, (-blood) * M_4pyrdx_e / dt)
- lb_EX_arg__L_e = max(fbalb_EX_arg__L_e, (-blood) * arg__L_e / dt)
- lb_EX_etha_e = max(fbalb_EX_etha_e, (-blood) * etha_e / dt)
- lb_EX_adrnl_e = max(fbalb_EX_adrnl_e, (-blood) * adrnl_e / dt)
- lb_EX_hcys__L_e = max(fbalb_EX_hcys__L_e, (-blood) * hcys__L_e / dt)
- lb_EX_nrpphr_e = max(fbalb_EX_nrpphr_e, (-blood) * nrpphr_e / dt)
- lb_EX_bilglcur_e = max(fbalb_EX_bilglcur_e, (-blood) * bilglcur_e / dt)
- lb_EX_pi_e = max(fbalb_EX_pi_e, (-blood) * pi_e / dt)
- lb_EX_leuktrB4_e = max(fbalb_EX_leuktrB4_e, (-blood) * leuktrB4_e / dt)
- lb_EX_man_e = max(fbalb_EX_man_e, (-blood) * man_e / dt)
- lb_EX_glc__D_e = max(fbalb_EX_glc__D_e, (-blood) * glc__D_e / dt)
- lb_EX_uri_e = max(fbalb_EX_uri_e, (-blood) * uri_e / dt)
- lb_EX_gam_e = max(fbalb_EX_gam_e, (-blood) * gam_e / dt)
- lb_EX_nh4_e = max(fbalb_EX_nh4_e, (-blood) * nh4_e / dt)
- lb_EX_fru_e = max(fbalb_EX_fru_e, (-blood) * fru_e / dt)
- lb_EX_thm_e = max(fbalb_EX_thm_e, (-blood) * thm_e / dt)
- lb_EX_normete__L_e = max(fbalb_EX_normete__L_e, (-blood) * normete__L_e / dt)
- lb_EX_hxan_e = max(fbalb_EX_hxan_e, (-blood) * hxan_e / dt)
- lb_EX_adn_e = max(fbalb_EX_adn_e, (-blood) * adn_e / dt)
- lb_EX_h2o2_e = max(fbalb_EX_h2o2_e, (-blood) * h2o2_e / dt)
- lb_EX_gal_e = max(fbalb_EX_gal_e, (-blood) * gal_e / dt)
- lb_EX_mal__L_e = max(fbalb_EX_mal__L_e, (-blood) * mal__L_e / dt)
- lb_EX_k_e = max(fbalb_EX_k_e, (-blood) * k_e / dt)
- lb_EX_hdca_e = max(fbalb_EX_hdca_e, (-blood) * hdca_e / dt)
- lb_EX_nac_e = max(fbalb_EX_nac_e, (-blood) * nac_e / dt)
- lb_EX_ac_e = max(fbalb_EX_ac_e, (-blood) * ac_e / dt)
- lb_EX_ncam_e = max(fbalb_EX_ncam_e, (-blood) * ncam_e / dt)
- lb_EX_lac__D_e = max(fbalb_EX_lac__D_e, (-blood) * lac__D_e / dt)
- lb_EX_co2_e = max(fbalb_EX_co2_e, (-blood) * co2_e / dt)
- lb_EX_gly_e = max(fbalb_EX_gly_e, (-blood) * gly_e / dt)
- lb_EX_pydx_e = max(fbalb_EX_pydx_e, (-blood) * pydx_e / dt)
- lb_EX_spmd_e = max(fbalb_EX_spmd_e, (-blood) * spmd_e / dt)
- lb_EX_lac__L_e = max(fbalb_EX_lac__L_e, (-blood) * lac__L_e / dt)
- lb_EX_o2_e = max(fbalb_EX_o2_e, (-blood) * o2_e / dt)

Functions
- max(x, y) = {x if x > y; otherwise y}
- min(x, y) = {x if x < y; otherwise y}

Parameters
dt = 0.1 3600*second; ub_EX_met__L_e = 0 10^-3 mole 3600*second^-1; ub_EX_fum_e = 0.5 10^-3 mole 3600*second^-1; ub_EX_lnlc_e = 0 10^-3 mole 3600*second^-1; ub_EX_ribflv_e = 10 10^-3 mole 3600*second^-1; ub_EX_M_35cgmp_e = 0.024 10^-3 mole 3600*second^-1; ub_EX_chol_e = 0 10^-3 mole 3600*second^-1; ub_EX_glyc_e = 0 10^-3 mole 3600*second^-1; ub_EX_mepi_e = 0.0378 10^-3 mole 3600*second^-1; ub_EX_thmmp_e = 6e-05 10^-3 mole 3600*second^-1; ub_EX_na1_e = 10 10^-3 mole 3600*second^-1; ub_EX_cl_e = 10 10^-3 mole 3600*second^-1
ub_EX_ins_e = 0.024 10^-3 mole 3600*second^-1; ub_EX_urea_e = 0.1152 10^-3 mole 3600*second^-1; ub_EX_fe2_e = 10 10^-3 mole 3600*second^-1; ub_EX_ocdcea_e = 0 10^-3 mole 3600*second^-1; ub_EX_ptrc_e = 0.1152 10^-3 mole 3600*second^-1; ub_EX_ca2_e = 10 10^-3 mole 3600*second^-1; ub_EX_gluala_e = 0 10^-3 mole 3600*second^-1; ub_EX_phe__L_e = 10 10^-3 mole 3600*second^-1; ub_EX_sprm_e = 0.0400001 10^-3 mole 3600*second^-1; ub_EX_M_5aop_e = 0 10^-3 mole 3600*second^-1; ub_EX_M_3moxtyr_e = 0.0324 10^-3 mole 3600*second^-1; ub_EX_acnam_e = 0 10^-3 mole 3600*second^-1
ub_EX_pydam_e = 0 10^-3 mole 3600*second^-1; ub_EX_hco3_e = 5.87112 10^-3 mole 3600*second^-1; ub_EX_h2o_e = 10 10^-3 mole 3600*second^-1; ub_EX_ala__L_e = 0.08 10^-3 mole 3600*second^-1; ub_EX_dopa_e = 0 10^-3 mole 3600*second^-1; ub_EX_gln__L_e = 10 10^-3 mole 3600*second^-1; ub_EX_camp_e = 0.024 10^-3 mole 3600*second^-1; ub_EX_dhdascb_e = 0 10^-3 mole 3600*second^-1; ub_EX_gthox_e = 0.04 10^-3 mole 3600*second^-1; ub_EX_ascb__L_e = 0.1111 10^-3 mole 3600*second^-1; ub_EX_leuktrA4_e = 0 10^-3 mole 3600*second^-1; ub_EX_cys__L_e = 0 10^-3 mole 3600*second^-1
ub_EX_pyr_e = 3.6756 10^-3 mole 3600*second^-1; ub_EX_pydxn_e = 0.000255 10^-3 mole 3600*second^-1; ub_EX_co_e = 0.0025 10^-3 mole 3600*second^-1; ub_EX_h_e = 10 10^-3 mole 3600*second^-1; ub_EX_orot_e = 0 10^-3 mole 3600*second^-1; ub_EX_acald_e = 10 10^-3 mole 3600*second^-1; ub_EX_ade_e = 0.01 10^-3 mole 3600*second^-1; ub_EX_M_4pyrdx_e = 0.000383 10^-3 mole 3600*second^-1; ub_EX_arg__L_e = 0 10^-3 mole 3600*second^-1; ub_EX_etha_e = 0 10^-3 mole 3600*second^-1; ub_EX_adrnl_e = 0 10^-3 mole 3600*second^-1; ub_EX_hcys__L_e = 0.01 10^-3 mole 3600*second^-1
ub_EX_nrpphr_e = 0 10^-3 mole 3600*second^-1; ub_EX_bilglcur_e = 0.0025 10^-3 mole 3600*second^-1; ub_EX_pi_e = 0 10^-3 mole 3600*second^-1; ub_EX_leuktrB4_e = 2.4e-06 10^-3 mole 3600*second^-1; ub_EX_man_e = 0 10^-3 mole 3600*second^-1; ub_EX_glc__D_e = 0 10^-3 mole 3600*second^-1; ub_EX_uri_e = 0.01 10^-3 mole 3600*second^-1; ub_EX_gam_e = 0 10^-3 mole 3600*second^-1; ub_EX_nh4_e = 0.0341474 10^-3 mole 3600*second^-1; ub_EX_fru_e = 1.12 10^-3 mole 3600*second^-1; ub_EX_thm_e = 0 10^-3 mole 3600*second^-1; ub_EX_normete__L_e = 0.0288 10^-3 mole 3600*second^-1
ub_EX_hxan_e = 0.024 10^-3 mole 3600*second^-1; ub_EX_adn_e = 0.014 10^-3 mole 3600*second^-1; ub_EX_h2o2_e = 0.000611 10^-3 mole 3600*second^-1; ub_EX_gal_e = 0 10^-3 mole 3600*second^-1; ub_EX_mal__L_e = 0.25 10^-3 mole 3600*second^-1; ub_EX_k_e = 10 10^-3 mole 3600*second^-1; ub_EX_hdca_e = 0 10^-3 mole 3600*second^-1; ub_EX_nac_e = 0 10^-3 mole 3600*second^-1; ub_EX_ac_e = 3.74e-05 10^-3 mole 3600*second^-1; ub_EX_ncam_e = 0.001 10^-3 mole 3600*second^-1; ub_EX_lac__D_e = 1.46778 10^-3 mole 3600*second^-1; ub_EX_co2_e = 5.33854 10^-3 mole 3600*second^-1
ub_EX_gly_e = 0 10^-3 mole 3600*second^-1; ub_EX_pydx_e = 0.000228 10^-3 mole 3600*second^-1; ub_EX_spmd_e = 0.08 10^-3 mole 3600*second^-1; ub_EX_lac__L_e = 3.67559 10^-3 mole 3600*second^-1; ub_EX_o2_e = 5.00008 10^-3 mole 3600*second^-1; fbalb_EX_met__L_e = -0.01 10^-3 mole 3600*second^-1; fbalb_EX_fum_e = -0.25 10^-3 mole 3600*second^-1; fbalb_EX_lnlc_e = -0.006 10^-3 mole 3600*second^-1; fbalb_EX_ribflv_e = -10 10^-3 mole 3600*second^-1; fbalb_EX_M_35cgmp_e = 0 10^-3 mole 3600*second^-1; fbalb_EX_chol_e = -0.012 10^-3 mole 3600*second^-1; fbalb_EX_glyc_e = -0.012 10^-3 mole 3600*second^-1
fbalb_EX_mepi_e = 0 10^-3 mole 3600*second^-1; fbalb_EX_thmmp_e = 0 10^-3 mole 3600*second^-1; fbalb_EX_na1_e = -10 10^-3 mole 3600*second^-1; fbalb_EX_cl_e = -10 10^-3 mole 3600*second^-1; fbalb_EX_ins_e = 0 10^-3 mole 3600*second^-1; fbalb_EX_urea_e = 0 10^-3 mole 3600*second^-1; fbalb_EX_fe2_e = -10 10^-3 mole 3600*second^-1; fbalb_EX_ocdcea_e = -0.006 10^-3 mole 3600*second^-1; fbalb_EX_ptrc_e = 0 10^-3 mole 3600*second^-1; fbalb_EX_ca2_e = -10 10^-3 mole 3600*second^-1; fbalb_EX_gluala_e = -0.08 10^-3 mole 3600*second^-1; fbalb_EX_phe__L_e = -10 10^-3 mole 3600*second^-1
fbalb_EX_sprm_e = 0 10^-3 mole 3600*second^-1; fbalb_EX_M_5aop_e = -0.02 10^-3 mole 3600*second^-1; fbalb_EX_M_3moxtyr_e = 0 10^-3 mole 3600*second^-1; fbalb_EX_acnam_e = -3.74e-05 10^-3 mole 3600*second^-1; fbalb_EX_pydam_e = -0.0001 10^-3 mole 3600*second^-1; fbalb_EX_hco3_e = -0.0825 10^-3 mole 3600*second^-1; fbalb_EX_h2o_e = -6.4568 10^-3 mole 3600*second^-1; fbalb_EX_ala__L_e = 0 10^-3 mole 3600*second^-1; fbalb_EX_dopa_e = -0.0324 10^-3 mole 3600*second^-1; fbalb_EX_gln__L_e = -10 10^-3 mole 3600*second^-1; fbalb_EX_camp_e = 0 10^-3 mole 3600*second^-1; fbalb_EX_dhdascb_e = -0.1111 10^-3 mole 3600*second^-1
fbalb_EX_gthox_e = 0 10^-3 mole 3600*second^-1; fbalb_EX_ascb__L_e = 0 10^-3 mole 3600*second^-1; fbalb_EX_leuktrA4_e = -2.4e-06 10^-3 mole 3600*second^-1; fbalb_EX_cys__L_e = -0.08 10^-3 mole 3600*second^-1; fbalb_EX_pyr_e = 0 10^-3 mole 3600*second^-1; fbalb_EX_pydxn_e = -0.000128 10^-3 mole 3600*second^-1; fbalb_EX_co_e = 0 10^-3 mole 3600*second^-1; fbalb_EX_h_e = -0.90045 10^-3 mole 3600*second^-1; fbalb_EX_orot_e = -0.01 10^-3 mole 3600*second^-1; fbalb_EX_acald_e = -10 10^-3 mole 3600*second^-1; fbalb_EX_ade_e = -0.014 10^-3 mole 3600*second^-1; fbalb_EX_M_4pyrdx_e = 0 10^-3 mole 3600*second^-1
fbalb_EX_arg__L_e = -0.1152 10^-3 mole 3600*second^-1; fbalb_EX_etha_e = -0.012 10^-3 mole 3600*second^-1; fbalb_EX_adrnl_e = -0.0378 10^-3 mole 3600*second^-1; fbalb_EX_hcys__L_e = 0 10^-3 mole 3600*second^-1; fbalb_EX_nrpphr_e = -0.0288 10^-3 mole 3600*second^-1; fbalb_EX_bilglcur_e = 0 10^-3 mole 3600*second^-1; fbalb_EX_pi_e = -1.3047 10^-3 mole 3600*second^-1; fbalb_EX_leuktrB4_e = 0 10^-3 mole 3600*second^-1; fbalb_EX_man_e = -0.01 10^-3 mole 3600*second^-1; fbalb_EX_glc__D_e = -1.12 10^-3 mole 3600*second^-1; fbalb_EX_uri_e = 0 10^-3 mole 3600*second^-1; fbalb_EX_gam_e = -1e-05 10^-3 mole 3600*second^-1
fbalb_EX_nh4_e = -0.001 10^-3 mole 3600*second^-1; fbalb_EX_fru_e = -0.0075 10^-3 mole 3600*second^-1; fbalb_EX_thm_e = -6e-05 10^-3 mole 3600*second^-1; fbalb_EX_normete__L_e = 0 10^-3 mole 3600*second^-1; fbalb_EX_hxan_e = 0 10^-3 mole 3600*second^-1; fbalb_EX_adn_e = -0.01 10^-3 mole 3600*second^-1; fbalb_EX_h2o2_e = -10 10^-3 mole 3600*second^-1; fbalb_EX_gal_e = -0.3169 10^-3 mole 3600*second^-1; fbalb_EX_mal__L_e = -0.5 10^-3 mole 3600*second^-1; fbalb_EX_k_e = -10 10^-3 mole 3600*second^-1; fbalb_EX_hdca_e = -0.012 10^-3 mole 3600*second^-1; fbalb_EX_nac_e = -0.001 10^-3 mole 3600*second^-1
fbalb_EX_ac_e = 0 10^-3 mole 3600*second^-1; fbalb_EX_ncam_e = 0 10^-3 mole 3600*second^-1; fbalb_EX_lac__D_e = 0 10^-3 mole 3600*second^-1; fbalb_EX_co2_e = -5.87112 10^-3 mole 3600*second^-1; fbalb_EX_gly_e = -0.08 10^-3 mole 3600*second^-1; fbalb_EX_pydx_e = -0.000155 10^-3 mole 3600*second^-1; fbalb_EX_spmd_e = 0 10^-3 mole 3600*second^-1; fbalb_EX_lac__L_e = 0 10^-3 mole 3600*second^-1; fbalb_EX_o2_e = -0.094361 10^-3 mole 3600*second^-1